EKI1 (SGD:S000002554)
GO-CAM causal activity model. Organism: Saccharomyces cerevisiae S288C.

Annotated activities:
- EKI1 has choline kinase activity [genetic interaction: PMID 10329685]
- EKI1 has ethanolamine kinase activity [mutant phenotype: PMID 10329685]
- EKI1 acts in phosphatidylethanolamine biosynthetic process [genetic interaction: PMID 10329685]
- EKI1 acts in phosphatidylcholine biosynthetic process [mutant phenotype: PMID 10329685]
Other statements:
- EKI1 (located in cytoplasm) [high throughput direct assay: PMID 14562095]